Organism: Klebsiella variicola (strain 342) (Klebsiella pneumoniae)

Sub-pathway: isopentenyl diphosphate from 1-deoxy-D-xylulose 5-phosphate
Step 2 of 6: 2-C-methyl-D-erythritol 4-phosphate cytidylyltransferase, gene ispD (KPK_1014), UniProt B5XV34, EC 2.7.7.60
  2-C-methyl-D-erythritol 4-phosphate + CTP + H(+) = 4-CDP-2-C-methyl-D-erythritol + diphosphate [RHEA:13429]
  Evidence for the pathway: by sequence model
Step 3 of 6: 4-diphosphocytidyl-2-C-methyl-D-erythritol kinase, gene ispE (KPK_2066), UniProt B5XW48, EC 2.7.1.148
  4-CDP-2-C-methyl-D-erythritol + ATP = 4-CDP-2-C-methyl-D-erythritol 2-phosphate + ADP + H(+) [RHEA:18437]
  Evidence for the pathway: by sequence model
Step 4 of 6: 2-C-methyl-D-erythritol 2,4-cyclodiphosphate synthase, gene ispF (KPK_1015), UniProt B5XV35, EC 4.6.1.12
  4-CDP-2-C-methyl-D-erythritol 2-phosphate = 2-C-methyl-D-erythritol 2,4-cyclic diphosphate + CMP [RHEA:23864]
  Cofactors: a divalent metal cation
  Evidence for the pathway: by sequence model
Step 5 of 6: 4-hydroxy-3-methylbut-2-en-1-yl diphosphate synthase (flavodoxin), gene ispG (KPK_1275), UniProt B5XNL5, EC 1.17.7.3
  (2E)-4-hydroxy-3-methylbut-2-enyl diphosphate + oxidized [flavodoxin] + H2O + 2 H(+) = 2-C-methyl-D-erythritol 2,4-cyclic diphosphate + reduced [flavodoxin] [RHEA:43604]
  Cofactors: [4Fe-4S] cluster
  Evidence for the pathway: by sequence model
Step 6 of 6: 4-hydroxy-3-methylbut-2-enyl diphosphate reductase, gene ispH (KPK_4732), UniProt B5Y232, EC 1.17.7.4
  isopentenyl diphosphate + 2 oxidized [2Fe-2S]-[ferredoxin] + H2O = (2E)-4-hydroxy-3-methylbut-2-enyl diphosphate + 2 reduced [2Fe-2S]-[ferredoxin] + 2 H(+) [RHEA:24488]
  dimethylallyl diphosphate + 2 oxidized [2Fe-2S]-[ferredoxin] + H2O = (2E)-4-hydroxy-3-methylbut-2-enyl diphosphate + 2 reduced [2Fe-2S]-[ferredoxin] + 2 H(+) [RHEA:24825]
  Cofactors: [4Fe-4S] cluster
  Evidence for the pathway: by sequence model

Pathway: isopentenyl diphosphate biosynthesis via DXP pathway (isoprenoid biosynthesis) in Klebsiella variicola (strain 342) (Klebsiella pneumoniae).
